Pathway: S-adenosyl-L-methionine biosynthesis
Organism: Thermoanaerobacter pseudethanolicus (strain ATCC 33223 / 39E) (Clostridium thermohydrosulfuricum)

Class: Amino-acid biosynthesis

Sub-pathway: S-adenosyl-L-methionine from L-methionine
Step 1 of 1: S-adenosylmethionine synthase, gene metK (Teth39_1790), UniProt B0KC73, EC 2.5.1.6
  L-methionine + ATP + H2O = S-adenosyl-L-methionine + phosphate + diphosphate [RHEA:21080]
  Cofactors: Mg(2+), K(+)
  Location: Cytoplasm
  Evidence for the pathway: by sequence model
